Organism: Homo sapiens
Source: miRTarBase
Content: experimentally tested microRNA to target interactions; genes are those of the organism named

Repressed targets with strong evidence (1):
- PART1 (prostate androgen-regulated transcript 1): Luciferase reporter assay, Western blotting, qRT-PCR; PMID 34072264

Weak evidence from HITS-CLIP, PMID 19536157 (2):
CRAMP1, CD244

Weak evidence from HITS-CLIP, PMID 23313552 (4):
- INSIG1 (insulin induced gene 1)
- GEMIN4 (gem nuclear organelle associated protein 4)
- SMAD2 (SMAD family member 2)
- SLC6A4 (solute carrier family 6 member 4)

Weak evidence from HITS-CLIP, PMID 23706177 (5):
SCRG1 CDKAL1 COX6B1 ZNF573 MACC1

Weak evidence from HITS-CLIP, PMID 23824327 (14):
- ANTXR2 (ANTXR cell adhesion molecule 2)
- C6orf132 (chromosome 6 open reading frame 132)
- CAPZA2 (capping actin protein of muscle Z-line subunit alpha 2)
- CLIC6 (CLIC family member 6)
- CORO2A (coronin 2A)
- CYB561A3 (cytochrome b561 family member A3)
- EIF4EBP1 (eukaryotic translation initiation factor 4E binding protein 1)
- ICOSLG (inducible T cell costimulator ligand)
- JMJD1C (jumonji domain containing 1C)
- LILRB2 (leukocyte immunoglobulin like receptor B2)
- MSRB1 (methionine sulfoxide reductase B1)
- OGFRL1 (opioid growth factor receptor like 1)
- SCNN1G (sodium channel epithelial 1 subunit gamma)
- TMX4 (thioredoxin related transmembrane protein 4)

Weak evidence from HITS-CLIP, PMID 27418678 (4):
PHETA1 KNSTRN MRPS10 CEP43

Weak evidence from PAR-CLIP, PMID 20371350 (6):
- CEBPG (CCAAT enhancer binding protein gamma)
- FLVCR1 (FLVCR choline and heme transporter 1)
- PLD5 (phospholipase D family member 5)
- RPS16 (ribosomal protein S16)
- SURF4 (surfeit 4)
- TMEM98 (transmembrane protein 98)

Weak evidence from PAR-CLIP, PMID 21572407 (4):
HSPA1B, SLC35E2B, SPPL2A, TXLNA

Weak evidence from PAR-CLIP, PMID 22012620 (1):
- CFAP97D1 (CFAP97 domain containing 1)

Weak evidence from PAR-CLIP, PMID 22100165 (15):
ARK2C, CD1D, CENPN, ERP44, FAM168A, HSBP1, LUZP1, METRN, NKX6-1, NUTM2E, OGT, SEPHS1, ST6GAL1, XPO7, ZNF623

Weak evidence from PAR-CLIP, PMID 22291592 (1):
NAV1

Weak evidence from PAR-CLIP, PMID 23446348 (8):
UBXN2A, EFCAB11, HSPA4L, DCTN6, BCAS4, IVD, PLPBP, UBN2

Weak evidence from PAR-CLIP, PMID 23592263 (10):
- ACTB (actin beta)
- CARNMT1 (carnosine N-methyltransferase 1)
- FOS (Fos proto-oncogene, AP-1 transcription factor subunit)
- MTDH (metadherin)
- NDOR1 (NADPH dependent diflavin oxidoreductase 1)
- NECAB3 (N-terminal EF-hand calcium binding protein 3)
- SHMT2 (serine hydroxymethyltransferase 2)
- SPART (spartin)
- TG (thyroglobulin)
- TP53 (tumor protein p53)

Weak evidence from PAR-CLIP, PMID 24398324 (2):
AGO2, TRIM37

Weak evidence from PAR-CLIP, PMID 26701625 (3):
- ZBTB7B (zinc finger and BTB domain containing 7B)
- ANKRD46 (ankyrin repeat domain 46)
- TPD52L2 (TPD52 like 2)

Weak evidence from PAR-CLIP, PMID 27292025 (4):
BTG2, OCIAD2, SLC12A6, YPEL2

microRNA: hsa-miR-937-5p
